Text mining of the figure suggests these Mus musculus genes: Ace2, Set, ag

Caption: Particulate nanochemistry-based therapeutics. a, Some promising orthogonal chemistries. b, Some complementary nanoscaffolds. c, Click chemistry-based synthesis of ACE2 polymersome. d, ACE2 liposome synthesis based on biotin-neutravidin interaction.
Paper: Multivalent ACE2 engineering—A promising pathway for advanced coronavirus nanomedicine development. Eugene M. Obeng, et al. Nano Today. 2022 Aug 4 ;46:101580-101580. PMC9350675, F6
Pathway figure: Multivalent ACE2 engineering—A promising pathway for advanced coronavirus nanomedicine development
